Type: synthetic organic

Targets:
1. Monocarboxylate transporter 1 [SLC16A1] (inhibitor; pIC50 9.0; human; PMID 30115664)
2. Monocarboxylate transporter 1 [SLC16A1] (inhibitor; pKi 8.3; human; PMID 30115664)
3. Monocarboxylate transporter 2 [SLC16A7] (inhibitor; pIC50 8.3; human; PMID 30115664)

Ligand: BAY-8002